Exonucleases
Organism: Homo sapiens
Source: HGNC, mainclass

Members (17):
- AEN, ERI1, ERI2, ERI3, EXO1, EXO5, ISG20, ISG20L2, MGME1, MYG1, PAN2, REXO1, REXO2, REXO4, TREX1, TREX2, WRN